Curated chemical-gene interactions, Comparative Toxicogenomics Database
Organism: Mus musculus

The compound results in increased expression of mRNA:
- Cyp1a2, Cyp2b10, Cyp3a11, Cyp4a10, Gadd45b, Por (PMID 25656644)
- Cyp51, Msmo1 (PMID 29337257)

Interactions in context:
- NR1I3 promotes the reaction [the compound results in increased expression of CYP1A2 mRNA] (PMID 25656644)
- NR1I3 inhibits the reaction [the compound results in increased expression of CYP2B10 mRNA] (PMID 25656644)
- NR1I3 promotes the reaction [the compound results in increased expression of CYP4A10 mRNA] (PMID 25656644)
- the compound binds to and results in increased activity of NR1I2 protein (PMID 33049310)
- NR1I3 promotes the reaction [the compound results in increased expression of POR mRNA] (PMID 25656644)
- NR1I3 protein affects the susceptibility to the compound (PMID 23721867)
- NR1I3 results in increased susceptibility to the compound (PMID 25656644)
- the compound binds to and results in increased activity of PPARG protein (PMID 33049310)
- [the compound co-treated with Econazole] results in increased phosphorylation of PRKAA1 protein (PMID 30698772)
- [the compound co-treated with Econazole] results in increased phosphorylation of PRKAA2 protein (PMID 30698772)
- [the compound binds to and results in decreased activity of PTGS2 protein] which results in decreased chemical synthesis of and results in decreased secretion of Prostaglandin D2 (PMID 26359731)
- dorsomorphin inhibits the reaction [[the compound co-treated with Econazole] results in increased phosphorylation of ULK1 protein] (PMID 30698772)
- [the compound co-treated with Econazole] results in increased phosphorylation of ULK1 protein (PMID 30698772)

Effects on cell and tissue processes:
- the compound results in decreased cardiac muscle cell differentiation, in Embryonic Stem Cells, Cells, Cultured (PMID 29337257)
- the compound promotes the reaction [[[1-Methyl-3-isobutylxanthine co-treated with INS1 protein] affects cellular lipid metabolic process] which results in increased abundance of Lipids], in 3T3-L1 Cells (PMID 34323617)
- the compound promotes the reaction [[[Dexamethasone co-treated with 1-Methyl-3-isobutylxanthine co-treated with INS1 protein] affects cellular lipid metabolic process] which results in increased abundance of Lipids], in 3T3-L1 Cells (PMID 34323617)
- the compound promotes the reaction [[Dexamethasone co-treated with 1-Methyl-3-isobutylxanthine co-treated with INS protein] results in increased fat cell differentiation], in 3T3-L1 Cells (PMID 32473317)
- the compound results in increased negative regulation of prostaglandin biosynthetic process, in Sertoli Cells, Cell Line (PMID 26359731)
- bafilomycin A1 promotes the reaction [[the compound co-treated with Econazole] results in increased positive regulation of apoptotic process], in Sertoli Cells, Cell Line (PMID 30698772)
- [the compound co-treated with Econazole] results in increased positive regulation of apoptotic process, in Sertoli Cells, Cell Line (PMID 30698772)
- dorsomorphin inhibits the reaction [[the compound co-treated with Econazole] results in increased positive regulation of autophagy], in Sertoli Cells, Cell Line (PMID 30698772)
- [the compound co-treated with Econazole] results in increased positive regulation of autophagy, in Sertoli Cells, Cell Line (PMID 30698772)
- [the compound co-treated with Econazole] results in increased regulation of cell cycle, in Sertoli Cells, Cell Line (PMID 30698772)
- [the compound co-treated with Econazole] affects regulation of mitochondrial membrane potential, in Sertoli Cells, Cell Line, Mitochondria (PMID 30698772)
- the compound affects response to fungicide, in Liver (PMID 23721867)
- the compound results in decreased response to xenobiotic stimulus, in Lung (PMID 29109169)
- [the compound results in decreased response to xenobiotic stimulus] which results in decreased susceptibility to ER 30346, in Lung (PMID 29109169)
- [the compound results in decreased response to xenobiotic stimulus] which results in decreased susceptibility to Fluconazole, in Lung (PMID 29109169)
- [the compound results in decreased response to xenobiotic stimulus] which results in decreased susceptibility to Itraconazole, in Lung (PMID 29109169)
- [the compound results in decreased response to xenobiotic stimulus] which results in decreased susceptibility to the compound, in Lung (PMID 29109169)

Compound: tebuconazole (MeSH C087114)
